MNXR97768: Poly-(3-hydroxyalkanoate) depolymerase

Reaction: Medium-chain length Polyhydroxyalkanoate growing. (MNXM1841) + (3R)-3-hydroxydodecanoyl-CoA (MNXM4926) = C12:0-Medium-chain length Polyhydroxyalkanoate. (MNXM6199) + CoA (MNXM727276)
Not balanced or not checked.

The same reaction in each source database:
- BiGG DPHAPC120: (R)-3-Hydroxydodecanoyl-CoA + Medium-chain length Polyhydroxyalkanoate growing. = Coenzyme A + C12:0-Medium-chain length Polyhydroxyalkanoate.
- BiGG PHAPC120: Coenzyme A + C12:0-Medium-chain length Polyhydroxyalkanoate. = (R)-3-Hydroxydodecanoyl-CoA + Medium-chain length Polyhydroxyalkanoate growing.
- ModelSEED rxn12760 (Poly-(3-hydroxyalkanoate) depolymerase; PHAPC120; Poly-(3-hydroxyalkanoate) polymerase): CoA + C12:0-Medium-chain length Polyhydroxyalkanoate. = Medium-chain length Polyhydroxyalkanoate growing. + (R)-3-Hydroxydodecanoyl-CoA
